Itg8+Itgb1
Organism: Mus musculus

Ligands in cell-cell communication lists:
- Tgfb1 (Transforming growth factor beta-1 proprotein): listed by Baccin 2020; Cytokine; secreted ligand; curators' verdict: correct; PMID 12415008